Organism: Homo sapiens

Complexes listed under this subunit:
1. [this subunit] x4 [PDB; PDB:1d1t, PDB:1d1s, PDB:1agn]

Subunit: ADH7